Candidate Homo sapiens genes, from OCR of the figure and alias matching: KDSR, DEGS1, CERT1, UGCG, CERK, SGMS1, SGPP1, SPHK1, ASAH1, ACER2, ACER1, ACER3

Caption: Sphingolipid metabolic pathway (plus five sphingosine-1-phosphate receptors).
Paper: Gene Pair Correlation Coefficients in Sphingolipid Metabolic Pathway as a Potential Prognostic Biomarker for Breast Cancer. Meena Kishore Sakharkar, et al. Cancers (Basel). 2020 Jul;12(7):1747. PMC7409333, F1
Pathway figure: Sphingolipid metabolic pathway (plus five sphingosine-1-phosphate receptors)
